Type: protein
Organism: Homo sapiens

Targets:
- [this protein] is a component of B-WICH complex (complex). PMID 21559432
- [this protein] is a component of WICH (complex). PMID 16603771

Regulator: SMARCA5
Identifier: O60264
Protein name: SWI/SNF-related matrix-associated actin-dependent regulator of chromatin subfamily A member 5